Regulon: HisR regulon
Species: Thermoanaerobacter italicus Ab9
Database: RegPrecise 3
Biological process: Histidine biosynthesis
Effector: Histidine
Regulator family: TrpR
Regulator locus tag: Thit_0588
Regulog: HisR - Thermoanaerobacterales
Regulator type: Transcription factor
Regulation mode: repressor
Size: 9 genes in 1 operons
Method: comparative genomics reconstruction; positions are relative to the first gene's start codon

Regulated operons:
Operon hisZ-hisG-hisD-hisC-hisB-hisH-hisA-hisF-hisIE
  Site: TACTTTATCACGTTACAAAG at -45 (score 5.3)
  hisZ (Thit_1821): ATP phosphoribosyltransferase regulatory subunit (EC 2.4.2.17)
  hisG (Thit_1820): ATP phosphoribosyltransferase catalytic subunit (EC 2.4.2.17)
  hisD (Thit_1819): Histidinol dehydrogenase (EC 1.1.1.23)
  hisC (Thit_1818): Histidinol-phosphate aminotransferase (EC 2.6.1.9)
  hisB (Thit_1817): Imidazoleglycerol-phosphate dehydratase (EC 4.2.1.19)
  hisH (Thit_1816): Imidazole glycerol phosphate synthase amidotransferase subunit (EC 2.4.2.-)
  hisA (Thit_1815): Phosphoribosylformimino-5-aminoimidazole carboxamide ribotide isomerase (EC 5.3.1.16)
  hisF (Thit_1814): Imidazole glycerol phosphate synthase cyclase subunit (EC 4.1.3.-)
  hisIE (Thit_1813): Phosphoribosyl-AMP cyclohydrolase (EC 3.5.4.19) / Phosphoribosyl-ATP pyrophosphatase (EC 3.6.1.31)
